Pathway figure: Rhodomyrtone inhibited SW1353 cell metastasis by suppressing integrin AvB3/FAK/AKT/small Rho GTPases pathway as well as downregulation of MMP-2/9 via ERK and JNK signaling pathway inhibition
Paper: Antimetastatic Potential of Rhodomyrtone on Human Chondrosarcoma SW1353 Cells. Malatee Tayeh, et al. Evid Based Complement Alternat Med. 2020;2020:8180261. PMC7403900, F8

Caption: Rhodomyrtone inhibited SW1353 cell metastasis by suppressing integrin αvβ3/FAK/AKT/small Rho GTPases pathway as well as downregulation of MMP-2/9 via ERK and JNK signaling pathway inhibition.
